Slc25a36 (MGI:MGI:1924909)
Organism: Mus musculus
Type: Gene Ontology causal activity model

Other statements:
- Slc25a36 (located in mitochondrion) [PMID 18614015]